Data on one enzyme class from the literature (BRENDA)
Reaction: S-adenosyl-L-methionine + mycinamicin VI = S-adenosyl-L-homocysteine + mycinamicin III

Natural substrates and products:
- S-adenosyl-L-methionine + mycinamicin VI -> S-adenosyl-L-homocysteine + mycinamicin III (the enzyme is involved in the biosynthesis of mycinamicin macrolide antibiotics); Micromonospora griseorubida [Li 2009, Tsukada 2010]

Substrates and products:
- S-adenosyl-L-methionine + mycinamicin VI -> S-adenosyl-L-homocysteine + mycinamicin III; Micromonospora griseorubida [Tsukada 2010]
- S-adenosyl-L-methionine + mycinamicin VI -> S-adenosyl-L-homocysteine + mycinamicin III (methylation of the C2''-OH of 6-deoxyallose. MycE possesses high substrate specificity. MycE is incapable of double methylation to generate mycinamicin IV); Micromonospora griseorubida [Li 2009]

Metals and ions:
- Co2+ (activation is about 50% of the activation obtained by Mg2+); Micromonospora griseorubida [Li 2009]
- Fe2+ (activation is about 70% of the activation obtained by Mg2+); Micromonospora griseorubida [Li 2009]
- Mg2+ (optimal activity in presence of 10 mM MgCl2); Micromonospora griseorubida [Li 2009]
- Mn2+ (activation is about 70% of the activation obtained by Mg2+); Micromonospora griseorubida [Li 2009]

Inhibitors (-):
- EDTA (significantly lowers the activity of MycE even in the presence of 10 mM Mg2+); Micromonospora griseorubida [Li 2009]

KM:
- 0.0264 mM for mycinamicin VI (pH 7.4, 30°C); Micromonospora griseorubida [Li 2009]

kcat:
- 0.083 s-1 for mycinamicin VI (pH 7.4, 30°C); Micromonospora griseorubida [Li 2009]

kcat/KM:
- 3.14 mM-1 s-1 for mycinamicin VI (pH 7.4, 30°C); Micromonospora griseorubida [Li 2009]

Function:
- malfunction (construction of a MycE disrupion mutant. The disruption mutant mainly produces mycinamicin VI); Micromonospora griseorubida [Tsukada 2010]
- physiological function (the enzyme is involved in the biosynthesis of mycinamicin macrolide antibiotics. Mycinamicins represent a family of macrolide antibiotics with more than twenty members produced by the rare actinomycete Micromonospora griseorubida); Micromonospora griseorubida [Li 2009]

Subunits:
- 44800, SDS-PAGE; Micromonospora griseorubida [Li 2009]

Molecular weight:
- 44800 Da (44800, SDS-PAGE); Micromonospora griseorubida [Li 2009]

pH optimum:
- 9; Micromonospora griseorubida [Li 2009]

Temperature optimum:
- 50 °C; Micromonospora griseorubida [Li 2009]

Cloning:
- MycE is cloned into pET28b for overexpression in Escherichia coli BL21 (DE3); Micromonospora griseorubida [Li 2009]

Purification:
- recombinant N-terminal His6-tagged protein, purified by one-step Ni-NTA agarose chromatography; Micromonospora griseorubida [Li 2009]

Application:
- medicine (the antibacterial activities of some mycinamicin products against Staphylococcus aureus are higher than those of clinical macrolide antibiotics erythromycin and leucomycin); Micromonospora griseorubida [Li 2009]

Enzyme: EC 2.1.1.238: mycinamicin VI 2''-O-methyltransferase.
Class: Transferases > Transferring one-carbon groups > Methyltransferases
Synonyms: MycE
MetaCyc pathways: mycinamicin biosynthesis
Protein:
- Micromonospora griseorubida [Li 2009, Tsukada 2010]
- mycE (Q83WF2) (Q83WF2); Micromonospora griseorubida [Anzai 2003]
Names used:
- MycE; Micromonospora griseorubida [Li 2009, Anzai 2003, Tsukada 2010]

References:
[Li 2009] Li, S.; Anzai, Y.; Kinoshita, K.; Kato, F.; Sherman, D.H. Functional analysis of MycE and MycF, two O-methyltransferases involved in the biosynthesis of mycinamicin macrolide antibiotics (2009), Chembiochem, 10, 1297-1301.
[Anzai 2003] Anzai, Y.; Saito, N.; Tanaka, M.; Kinoshita, K.; Koyama, Y.; Kato, F. Organization of the biosynthetic gene cluster for the polyketide macrolide mycinamicin in Micromonospora griseorubida (2003), FEMS Microbiol. Lett., 218, 135-141.
[Tsukada 2010] Tsukada, S.; Anzai, Y.; Li, S.; Kinoshita, K.; Sherman, D.H.; Kato, F. Gene targeting for O-methyltransferase genes, mycE and mycF, on the chromosome of Micromonospora griseorubida producing mycinamicin with a disruption cassette containing the bacteriophage phi C31 attB attachment site (2010), FEMS Microbiol. Lett., 304, 148-156.